# Isopropamide
KEGG drug group DG00038

Class:
* Neuropsychiatric agent
* DG01491  Muscarinic cholinergic receptor antagonist

Members:
* C07055  Isopropamide
* D01005  Isopropamide iodide (JAN/USP/INN)

Comment:
* ATC code: A03AB09
